Automatic matches of the figure's words to Homo sapiens gene names (unchecked): RIPK1, RIPK3, MLKL

Caption: The left figure is a schematic diagram of the morphological changes in the necroptotic cell. The figure shows cellular swelling, organelle swelling, plasma membrane rupture, and cell lysis causing the release of the contents. Generally, it can be observed directly by an electron microscope. The right figure is a schematic diagram of the necroptotic signalling pathway. The figure shows RIPK1 phosphorylation upon receiving a signal from ligand binding and then RIPK3 activation, which interacts with RIPK1 to form a necrosome. Phosphorylated MLKL mediated by RIPK3 induces the formation of plasma membrane pores. In addition, DAI and TLRs can directly activate RIPK3 leading to necroptosis after detecting exogenous viral DNA or RNA. Key proteins in the necroptotic signalling pathway, such as RIPK3 and MLKL, can be detected by Western Blot, Immunohistochemistry or Enzyme-Linked Immunosorbent Assay. The expression levels of the genes corresponding to key proteins can be detected by Polymerase Chain Reaction. The above methods are suitable for detecting necroptosis. DAI DNA-dependent activator of interferon regulatory factors, MLKL mixed-lineage kinase domain-like, P phosphorylates, RIPK receptor-interacting protein kinase, TLRs toll-like receptors, TNF tumour necrosis factor.
Paper: Role of necroptosis in airflow limitation in chronic obstructive pulmonary disease: focus on small-airway disease and emphysema. Chanjing Liu, et al. Cell Death Discov. 2022;8:363. PMC9381515, F1
Pathway figure: Main detection methods of necroptosis
